Clathrin-dependent and -independent endocytosis of STx
Retrograde trafficking of AB5 toxins: mechanisms to therapeutics. Somshuvra Mukhopadhyay, et al. J Mol Med (Berl). ;91(10):1131-1141. PMC3773303, F3

Clathrin-dependent and -independent endocytosis of STx. The schematic diagram shows speculative relationship of two of the pathways by which STx gains access to the cell interior. Components known to be required in the respective pathways are highlighted. Also indicated are the upregulation of the clathrin-mediated pathway by STx-induced syk signaling and the ability of STx itself to induce membrane curvature leading to non-clathrin mediated internalization.

Possible Homo sapiens genes, matched automatically to the figure's text: RHO, CDC42, SYK
